Nucleolar protein complex

Functional roles, each with the reactions it catalyses.

Succinyl-CoA:3-ketoacid-coenzyme A transferase subunit A (EC 2.8.3.5)
  rxn00290: Succinyl-CoA + Acetoacetate <=> Succinate + Acetoacetyl-CoA
Ubiquinol-cytochrome-c reductase complex core protein 2, mitochondrial precursor (EC 1.10.2.2)
  rxn10113: 0.5 O2 [inside] + 2.5 H+ [inside] + Ubiquinol-8 [inside] => H2O [inside] + 2.5 H+ [outside] + Ubiquinone-8 [inside]
  rxn10806: 0.5 O2 [inside] + 2 H+ [inside] + Menaquinol 8 [inside] => H2O [inside] + 2 H+ [outside] + Menaquinone 8 [inside]

Class: Protein Metabolism > Protein biosynthesis